iECNA114_1301: Arginine and proline metabolism
Organism: Escherichia coli NA114
41 reactions and 39 genes.
The model file names no subsystems; reactions are grouped by the subsystem or pathway that their identifiers have in BiGG, VMH, KEGG or MetaCyc, so a group may be only a fragment of its pathway.

1. Acetylornithine deacetylase (ACODA), EC 3.5.1.16, 3.5.1.14
   N2-Acetyl-L-ornithine + H2O => Acetate + Ornithine  (cytosol)
   Genes: argE [ECNA114_4097]

2. Ornithine carbamoyltransferase (OCBT), EC 2.1.3.3
   Carbamoyl phosphate + Ornithine <=> L-Citrulline + H+ + Phosphate  (cytosol)
   Genes: argF [ECNA114_4477]

3. Argininosuccinate synthase (ARGSS), EC 6.3.4.5
   L-Aspartate + ATP + L-Citrulline => AMP + N(omega)-(L-Arginino)succinate + H+ + Diphosphate  (cytosol)
   Genes: argG [ECNA114_3252]

4. Argininosuccinate lyase (ARGSL), EC 4.3.2.1
   N(omega)-(L-Arginino)succinate <=> L-Arginine + Fumarate  (cytosol)
   Genes: argH [ECNA114_4100]

5. Arginine decarboxylase (ARGDC), EC 4.1.1.19
   L-Arginine + H+ => Agmatine + CO2  (cytosol)
   Genes: adiA [ECNA114_4299]

6. Agmatinase (AGMT), EC 3.5.3.11
   Agmatine + H2O => Putrescine + Urea  (cytosol)
   Genes: speB [ECNA114_2983]

7. Putrescine Transaminase (PTRCTA), EC 2.6.1.29, 2.6.1.82
   2-Oxoglutarate + Putrescine => 4-Aminobutanal + L-Glutamate  (cytosol)
   Genes: ygjG [ECNA114_3166]

8. Aminobutyraldehyde dehydrogenase (ABUTD), EC 1.2.1.19, 1.2.1.3, 1.2.1.-
   4-Aminobutanal + H2O + NAD+ => 4-Aminobutanoate + 2 H+ + NADH  (cytosol)
   Genes: ydcW [ECNA114_1580]

9. 4-aminobutyrate transaminase (ABTA), EC 2.6.1.19
   4-Aminobutanoate + 2-Oxoglutarate => L-Glutamate + Succinic semialdehyde  (cytosol)
   Genes: gabT [ECNA114_2693]

10. N-acetylglutamate synthase (ACGS), EC 2.3.1.1
   Acetyl-CoA + L-Glutamate => N-Acetyl-L-glutamate + CoA + H+  (cytosol)
   Genes: ECNA114_2876

11. Acetylglutamate kinase (ACGK), EC 2.7.2.8
   N-Acetyl-L-glutamate + ATP => N-Acetyl-L-glutamyl 5-phosphate + ADP  (cytosol)
   Genes: argB [ECNA114_4099]

12. N-acetyl-g-glutamyl-phosphate reductase (AGPR), EC 1.2.1.38
   N-Acetyl-L-glutamate 5-semialdehyde + NADP+ + Phosphate <=> N-Acetyl-L-glutamyl 5-phosphate + H+ + NADPH  (cytosol)
   Genes: argC [ECNA114_4098]

13. Acetylornithine transaminase (ACOTA), EC 2.6.1.11
   N2-Acetyl-L-ornithine + 2-Oxoglutarate <=> N-Acetyl-L-glutamate 5-semialdehyde + L-Glutamate  (cytosol)
   Genes: argD [ECNA114_1793] or argD1 [ECNA114_3462]

14. N-acetylornithine deacetylase (NACODA)
   N-Acetyl-L-glutamate 5-semialdehyde + H2O => Acetate + L-Glutamate 5-semialdehyde  (cytosol)
   Genes: argE [ECNA114_4097]

15. L-glutamate 5-semialdehyde dehydratase (spontaneous) (G5SADs)
   L-Glutamate 5-semialdehyde => 1-Pyrroline-5-carboxylate + H2O + H+  (cytosol)
   Genes: none (spontaneous)

16. 1-pyrroline-5-carboxylate dehydrogenase (P5CD), EC 1.5.1.12, 1.2.1.88
   1-Pyrroline-5-carboxylate + 2 H2O + NAD+ => L-Glutamate + H+ + NADH  (cytosol)
   Genes: ECNA114_1085

17. Glutamate 5-kinase (GLU5K), EC 2.7.2.11
   ATP + L-Glutamate => ADP + L-Glutamate 5-phosphate  (cytosol)
   Genes: proB [ECNA114_0262]

18. Glutamate-5-semialdehyde dehydrogenase (G5SD), EC 1.2.1.41
   L-Glutamate 5-phosphate + H+ + NADPH => L-Glutamate 5-semialdehyde + NADP+ + Phosphate  (cytosol)
   Genes: proA [ECNA114_0263]

19. 2-keto-4-methylthiobutyrate transamination (UNK3), EC 2.6.1.57, 2.6.1.5
   2-keto-4-methylthiobutyrate + L-Glutamate => 2-Oxoglutarate + L-Methionine  (cytosol)
   Genes: ECNA114_4216

20. Succinylornithine transaminase (SOTA), EC 2.6.1.81
   2-Oxoglutarate + N2-Succinyl-L-ornithine => L-Glutamate + N2-Succinyl-L-glutamate 5-semialdehyde  (cytosol)
   Genes: argD [ECNA114_1793]

21. Succinylglutamic semialdehyde dehydrogenase (SGSAD), EC 1.2.1.71
   H2O + NAD+ + N2-Succinyl-L-glutamate 5-semialdehyde => 2 H+ + NADH + N2-Succinyl-L-glutamate  (cytosol)
   Genes: astD [ECNA114_1791]

22. Succinylglutamate desuccinylase (SGDS), EC 3.5.1.96
   H2O + N2-Succinyl-L-glutamate => L-Glutamate + Succinate  (cytosol)
   Genes: ydjS [ECNA114_1789]

23. Pyrroline-5-carboxylate reductase (P5CR), EC 1.5.1.2
   1-Pyrroline-5-carboxylate + 2 H+ + NADPH => NADP+ + L-Proline  (cytosol)
   Genes: proC [ECNA114_0362]

24. Proline dehydrogenase (PROD2), EC 1.5.-.-, 1.5.99.8
   FAD + L-Proline => 1-Pyrroline-5-carboxylate + FADH2 + H+  (cytosol)
   Genes: ECNA114_1085

25. Gamma-hydroxybutyrate dehydrogenase (NADH) (GHBDHx), EC 1.1.1.61
   H+ + NADH + Succinic semialdehyde <=> Gamma-hydroxybutyrate + NAD+  (cytosol)
   Genes: yihU [ECNA114_3975]

26. Succinate-semialdehyde dehydrogenase (NAD) (SSALx), EC 1.2.1.16, 1.2.1.24
   H2O + NAD+ + Succinic semialdehyde => 2 H+ + NADH + Succinate  (cytosol)
   Genes: ECNA114_1608

27. Succinate-semialdehyde dehydrogenase (NADP) (SSALy), EC 1.2.1.79, 1.2.1.16
   H2O + NADP+ + Succinic semialdehyde => 2 H+ + NADPH + Succinate  (cytosol)
   Genes: gabD [ECNA114_2692] or ECNA114_1608

28. Spermidine synthase (SPMS), EC 2.5.1.16
   S-Adenosylmethioninamine + Putrescine => 5-Methylthioadenosine + H+ + Spermidine  (cytosol)
   Genes: speE [ECNA114_0113]

29. Methylthioadenosine nucleosidase (MTAN), EC 3.2.2.9, 3.2.2.16
   5-Methylthioadenosine + H2O => 5-Methylthio-D-ribose + Adenine  (cytosol)
   Genes: ECNA114_0150

30. Glutathionylspermidine synthetase (GSPMDS), EC 6.3.1.8, 6.3.1.9
   ATP + Reduced glutathione + Spermidine => ADP + Glutathionylspermidine + H+ + Phosphate  (cytosol)
   Genes: gsp [ECNA114_3071]

31. Glutathionylspermidine amidase (GSPMDA), EC 3.5.1.-, 3.5.1.78
   Glutathionylspermidine + H2O => Reduced glutathione + Spermidine  (cytosol)
   Genes: gsp [ECNA114_3071]

32. Spermidine acetyltransferase (SPMDAT1), EC 2.3.1.57
   Acetyl-CoA + Spermidine => N1-Acetylspermidine + CoA + H+  (cytosol)
   Genes: speG [ECNA114_1629]

33. Spermidine acetyltransferase (N8) (SPMDAT2), EC 2.6.1.29, 2.3.1.57
   Acetyl-CoA + Spermidine => CoA + H+ + N8-Acetylspermidine  (cytosol)
   Genes: speG [ECNA114_1629]

34. Arginine succinyltransferase (AST), EC 2.3.1.109
   L-Arginine + Succinyl-CoA => CoA + H+ + N2-Succinyl-L-arginine  (cytosol)
   Genes: ECNA114_1792

35. Succinylarginine dihydrolase (SADH), EC 3.5.3.23
   2 H2O + 2 H+ + N2-Succinyl-L-arginine => CO2 + 2 Ammonium + N2-Succinyl-L-ornithine  (cytosol)
   Genes: ECNA114_1790

36. Ornithine Decarboxylase (ORNDC), EC 4.1.1.17
   H+ + Ornithine => CO2 + Putrescine  (cytosol)
   Genes: speC [ECNA114_3017]

37. Adenosylmethionine decarboxylase (ADMDC), EC 4.1.1.50
   S-Adenosyl-L-methionine + H+ => S-Adenosylmethioninamine + CO2  (cytosol)
   Genes: speD [ECNA114_0112]

38. Aminopropylcadaverine synthase (APCS), EC 2.5.1.16
   1,5-Diaminopentane + S-Adenosylmethioninamine => 5-Methylthioadenosine + H+ + N-3-aminopropyl-1,5-diaminopentane  (cytosol)
   Genes: speE [ECNA114_0113]

39. Arginine decarboxylase (ARGDCpp), EC 4.1.1.19
   L-Arginine + H+ => Agmatine + CO2  (periplasm)
   Genes: speA [ECNA114_2985]

40. Aminopeptidase (pro-gly) (AMPTASEPG)
   H2O + L-Prolinylglycine => Glycine + L-Proline  (cytosol)
   Genes: pepA [ECNA114_4483] or pepD [ECNA114_0257] or pepB [ECNA114_2601] or pepN [ECNA114_1018]

41. Carbamoyl-phosphate synthase (glutamine-hydrolysing) (CBPS), EC 6.3.5.5
   2 ATP + L-Glutamine + H2O + Bicarbonate => 2 ADP + Carbamoyl phosphate + L-Glutamate + 2 H+ + Phosphate  (cytosol)
   Genes: carA [ECNA114_0018] and carB [ECNA114_0019]